Automatic matches of the figure's words to Drosophila melanogaster gene names (unchecked): scrib, yki, ras, cin, wg, ra

Caption: Different modes of cooperative tumorigenesis. Examples of different modes of cooperative tumorigenesis. Mutant cells are in pink, RasV12-expressing cells are in green, wild-type cells are in blue, delaminated mutant cells are in dark pink, and the basement membrane (basal lamina) is in purple. (a) Intraclonal cooperation with cell polarity mutants and RasV12: JNK activation in the tumour cells cooperates with oncogenic Ras signalling to promote tumour overgrowth and invasion. (b) Interclonal cooperation with cell polarity mutants and RasV12: JNK signalling and Hippo pathway impairment in the scrib mutant cells lead to the production of Upd, which induces Dome-Jak-Stat signalling in the surrounding RasV12-expressing cells, thereby inducing their overgrowth and invasion. (c) Interclonal cooperation with a mitochondrial mutant overexpressing RasV12 and RasV12-expressing surrounding cells: Upd and Wg are produced by the mitochondrial mutant RasV12-expressing surrounding cells (see ), which induce upregulation of Dome-Jak-Stat and Wg signalling, respectively, in the RasV12 cells to induce their neoplastic overgrowth and invasion. (d) Delaminating cells cooperation: in tumours generated by chromosome instability (CIN) mutants (rod, bub3, and asp) or mutants that effect spindle orientation (scrib, dlg, and mud), some cells delaminate, resulting in two populations of cells, which in the case of spindle orientation mutants are not genetically different. The delaminated cell population produces the Wg and Upd ligands to upregulate Wg and Dome-Jak-Stat pathways, respectively, in the nondelaminated cells, thereby inducing their proliferation.
Paper: Modelling Cooperative Tumorigenesis in Drosophila. Helena E. Richardson, et al. Biomed Res Int. 2018;2018:4258387. PMC5859872, F4
Pathway figure: Different modes of cooperative tumorigenesis
